MNXR173841: pentalenene,NADPH:oxygen 13-oxidoreductase

Reaction: pentalenene (MNXM1585) + 2 H(+) (MNXM1) + 2 O2 (MNXM735438) + 2 NADPH (MNXM738702) = 2 NADP(+) (MNXM5) + pentalen-13-al (MNXM733307) + 3 H2O (WATER)
Mass and charge balanced.
Compounds:
- pentalenene (MNXM1585; chebi:17251), C15H24, charge 0, SMILES CC1=C[C@@H]2CC(C)(C)C[C@@]23[C@H](C)CC[C@@H]13
- H(+) (MNXM1; mnx:PROTON), H, charge 1, SMILES [H+]
- O2 (MNXM735438; chebi:15379), O2, charge 0, SMILES O=O
- NADPH (MNXM738702; chebi:57783), C21H26N7O17P3, charge -4, SMILES NC(=O)C1=CN([C@@H]2O[C@H](COP(=O)([O-])OP(=O)([O-])OC[C@H]3O[C@@H](N4C=NC5=C4N=CN=C5N)[C@H](OP(=O)([O-])[O-])[C@@H]3O)[C@@H](O)[C@H]2O)C=CC1
- NADP(+) (MNXM5; chebi:58349), C21H25N7O17P3, charge -3, SMILES NC(=O)C1=CC=C[N+]([C@@H]2O[C@H](COP(=O)([O-])OP(=O)([O-])OC[C@H]3O[C@@H](N4C=NC5=C4N=CN=C5N)[C@H](OP(=O)([O-])[O-])[C@@H]3O)[C@@H](O)[C@H]2O)=C1
- pentalen-13-al (MNXM733307; chebi:63244), C15H22O, charge 0, SMILES C[C@@H]1CC[C@H]2C(C=O)=C[C@@H]3CC(C)(C)C[C@@]132
- H2O (WATER; mnx:WATER), H2O, charge 0, SMILES [H]O[H]
EC numbers: 1.14.13.133 (Transferred entry: 1.14.15.32)

The same reaction in each source database:
- ModelSEED rxn16655 (pentalenene,NADPH:oxygen 13-oxidoreductase; R09814; pentalenene oxygenase): 2 NADPH + 2 O2 + 2 H+ + Pentalenene = 3 H2O + 2 NADP + Pentalen-13-al
